Relations of Homo sapiens OSR2 in Comparative Toxicogenomics Database, through Pathway Commons
Pathway Commons computed the links between genes from records about chemicals. Many just mean that two genes share a chemical or a treatment in the cited papers.

OSR2 has its expression controlled by INS [PMID 28628672].
OSR2 is affected by 17beta-estradiol [PMID 19484750, 21795739, 31614463]; 17beta-hydroxy-17-methylestra-4,9,11-trien-3-one [PMID 16751804]; 2,2',5,5'-tetrachlorobiphenyl [PMID 36804509]; 3-isobutyl-1-methyl-7H-xanthine [PMID 28628672]; 4,4'-sulfonyldiphenol [PMID 28628672]; Copper [PMID 20971185]; Licochalcone B [PMID 33647349]; S-(1,2-dichlorovinyl)-L-cysteine [PMID 35811015]; Vitamin E [PMID 19244175]; aflatoxin B1 [PMID 20106945, 22100608, 27153756]; aristolochic acid A [PMID 33212167]; azaspiracid [PMID 28939011]; benzo[a]pyrene [PMID 20106945, 21632981, 27901495, 32234424]; benzo[a]pyrene diol epoxide I [PMID 20382639]; bisphenol A [PMID 27685785, 30248606]; butanal [PMID 26079696]; cadmium atom [PMID 35301059]; calcitriol [PMID 16002434, 21592394]; carbamazepine [PMID 25979313]; cisplatin [PMID 19561079, 20705681, 27392435]; copper(II) sulfate [PMID 19549813]; cyclosporin A [PMID 25562108]; dexamethasone [PMID 25047013, 28628672]; dinophysistoxin 1 [PMID 21853993]; ethyl methanesulfonate [PMID 23649840].
OSR2 is affected by hydrogen peroxide [PMID 20044591]; indometacin [PMID 28628672]; lipopolysaccharide [PMID 35811015]; methyl methanesulfonate [PMID 23649840]; methylisothiazolinone [PMID 31629900]; nickel atom [PMID 25583101]; paclitaxel [PMID 20705681]; perfluorooctanoic acid [PMID 36326898]; potassium chromate [PMID 22714537]; progesterone [PMID 20864642, 21795739]; quercetin [PMID 21632981]; silicon dioxide [PMID 25895662]; sodium arsenite [PMID 34032870]; tert-butyl hydroperoxide [PMID 15336504]; testosterone [PMID 21592394]; urethane [PMID 28818685]; valproic acid [PMID 28001369].